KLF12
Organism: Homo sapiens
Identifier: Q9Y4X4
Protein name: Krueppel-like factor 12

Regulation collected from pathway and interaction resources:
EHMT2 (Histone-lysine N-methyltransferase EHMT2) acts on KLF12 [HPRD, HuRI, IntAct, SPIKE, dbPTM; PMID 16189514, 32296183, 18438403]
AR (Androgen receptor) regulates transcription of KLF12 [HTRIdb; PMID 20610535]
FOXP3 (Forkhead box protein P3) regulates transcription of KLF12 [HTRIdb; PMID 20554955]
STAT6 (Signal transducer and activator of transcription 6) regulates transcription of KLF12 [PAZAR; PMID 21828071]
TFAP2A (Transcription factor AP-2-alpha) represses transcription of KLF12 [ExTRI, TRRUST, DoRothEA confidence D; PMID 10704285]
TP63 (Tumor protein 63) induces transcription of KLF12 [HTRI, HTRIdb, DoRothEA confidence D; PMID 17521434]
hsa-miR-141-3p targets the mRNA of KLF12 [miRTarBase; PMID 28095864]
hsa-miR-34a targets the mRNA of KLF12 [miRTarBase; PMID 26183718]
hsa-miR-484 targets the mRNA of KLF12 [miRTarBase; PMID 33262607]
hsa-miR-628-5p targets the mRNA of KLF12 [miRTarBase; PMID 33604734]
Methylation at Lys313 by EHMT2 [dbPTM; PMID 18438403]
Binding partners, no direction known: APP [HINT, InnateDB; PMID 21244100, 21832049]; CTBP1 [HPRD, IntAct; PMID 11373277, 24722188, 25416956, 27107012]; FHL2 [HINT, HuRI, IntAct; PMID 33961781, 32296183]

Intercellular roles and location: intracellular